CCKLR-17D1
Organism: Drosophila melanogaster

Ligands in cell-cell communication lists:
1. Dsk (Drosulfakinins): listed by FlyPhoneDB, FlyPhoneDB2; other; high rank; annotation